EC 1.6.3.1, NAD(P)H oxidase (SABIO-RK enzyme)
Other names: NAD(P)H:oxygen oxidoreductase; THOX2; ThOX; dual oxidase; p138tox; thyroid NADPH oxidase; thyroid oxidase; thyroid oxidase 2; NADPH oxidase

Reactions measured:
- H+ + NADPH + O2 <-> NADP+ + H2O2
- NADH + H+ + O2 <-> NAD+ + H2O2